Caption: Muscle protein homeostasis in critical illness. Diagram depicts changes to protein metabolism caused by pathophysiological processes in critical illness including sepsis, inflammation, and prolonged exposure to pro-inflammatory cytokines. Upper light grey boxes denote altered regulation of major steps in protein synthesis (left) and degradation (right). Blue boxes identify the downstream effects of altered pathway regulation. PI3K, phosphatidylinositol-4,5-bisphosphate 3-kinase; AKT, also known as protein kinase B; GSK, glycogen synthase kinase; mTOR, mechanistic target of rapamycin; p70S6K, p70S6 kinase; S6, ribosomal protein S6; elF-4E, eukaryotic translation initiation factor-4E; 4E-BP1, elF-4E binding protein-1; MAPK, mitogen-activated protein kinase; NF-κB, nuclear factor-κB; FOXO, forkhead box-O; HDAC, histone deacetylase; DNA, deoxyribonucleic acid; RNA, ribonucleic acid; mRNA, messenger RNA; tRNA, transfer RNA; Ca2+, calcium ions; E2, ubiquitin-conjugating enzyme; E3, ubiquitin ligase; U, ubiquitin; ATP, adenosine triphosphate; ADP, adenosine diphosphate.
Paper: The Sick and the Weak: Neuropathies/Myopathies in the Critically Ill. O. Friedrich, et al. Physiol Rev. 2015 Jul;95(3):1025-1109. PMC4491544, FIGURE 12
Pathway figure: Muscle protein homeostasis in critical illness
